Methane metabolism in an organism that the file does not name
Subsystem of OptFlux repository model iFF708, a genome-scale metabolic model of an organism that the file does not name. It holds 3 reactions.

reaction | equation | compartment | EC | gene rule | PMID
YPL276W: Formate dehydrogenase 2 | formate + NAD(+) => NADH + CO2 | cytosol | - | - | -
YPL275W: Formate dehydrogenase 2 | formate + NAD(+) => NADH + CO2 | cytosol | - | - | -
FDH1: Formate dehydrogenase 1 | formate + NAD(+) => NADH + CO2 | cytosol | - | - | -